Reflex, Ankle, Decreased
Organism: Homo sapiens
Source: DisGeNet, disease

Members (5):
1. ABAT, ATXN7, CHRNB2, PMP22, TTPA